cumene hydroperoxide
Rattus norvegicus, Comparative Toxicogenomics Database, MeSH C007164

Cumene hydroperoxide results in increased activity of protein:
- G6pd, Idh1, Sord (PMID 16928893)
- Cat (PMID 12423650)

Cumene hydroperoxide results in decreased expression of:
- Eef2 (PMID 19447174)

Cumene hydroperoxide results in decreased expression of protein:
- Eef2 (PMID 16469450)

Cumene hydroperoxide results in decreased activity of protein:
- Gsr (PMID 16928893)

Interactions in context:
- CYP2B1 protein affects the oxidation of cumene hydroperoxide (PMID 17478480)
- CYP2B4 protein affects the oxidation of cumene hydroperoxide (PMID 17478480)
- CYP2B5 protein affects the oxidation of cumene hydroperoxide (PMID 17478480)
- CYP2B6 protein affects the oxidation of cumene hydroperoxide (PMID 17478480)
- CYP2D1 protein affects the oxidation of cumene hydroperoxide (PMID 17478480)
- 6-hydroxy-2,5,7,8-tetramethylchroman-2-carboxylic acid inhibits the reaction [cumene hydroperoxide results in decreased expression of EEF2 protein] (PMID 17510559)
- Vitamin E analog inhibits the reaction [cumene hydroperoxide results in decreased expression of EEF2 protein] (PMID 17510559)
- GSTA3 protein affects the metabolism of cumene hydroperoxide (PMID 2768223)
- GSTA3 protein results in decreased susceptibility to cumene hydroperoxide (PMID 1740415)
- GSTT2 protein affects the metabolism of cumene hydroperoxide (PMID 2114406)
- MGST1 results in decreased susceptibility to cumene hydroperoxide (PMID 17306223)
- PPIA protein results in decreased susceptibility to cumene hydroperoxide (PMID 17011206)

Effects on cell and tissue processes:
- alpha-Tocopherol inhibits the reaction [cumene hydroperoxide results in increased cell death], in Brain, Neuroglia, Cell Line, Tumor (PMID 18346863)
- cumene hydroperoxide results in increased cell death, in Brain, Neuroglia, Cell Line, Tumor (PMID 18346863)
- alpha-Tocopherol inhibits the reaction [cumene hydroperoxide results in increased membrane lipid catabolic process], in Brain, Neuroglia, Cell Line, Tumor (PMID 18346863)
- cumene hydroperoxide results in increased membrane lipid catabolic process, in Brain, Neuroglia, Cell Line, Tumor (PMID 18346863)
- cumene hydroperoxide results in increased membrane lipid catabolic process, in Liver, Submitochondrial Particles (PMID 3453688)
- cumene hydroperoxide results in increased membrane lipid catabolic process, in Microsomes, Liver (PMID 6860707)
- NAD inhibits the reaction [cumene hydroperoxide results in increased membrane lipid catabolic process], in Liver, Submitochondrial Particles (PMID 3453688)
- NAD inhibits the reaction [cumene hydroperoxide results in increased membrane lipid catabolic process], in Microsomes, Liver (PMID 6860707)
- NADP inhibits the reaction [cumene hydroperoxide results in increased membrane lipid catabolic process], in Liver, Submitochondrial Particles (PMID 3453688)
- NADP inhibits the reaction [cumene hydroperoxide results in increased membrane lipid catabolic process], in Microsomes, Liver (PMID 6860707)
- Rotenone affects the reaction [NAD inhibits the reaction [cumene hydroperoxide results in increased membrane lipid catabolic process]], in Liver, Submitochondrial Particles (PMID 3453688)
- Rotenone affects the reaction [NADP inhibits the reaction [cumene hydroperoxide results in increased membrane lipid catabolic process]], in Liver, Submitochondrial Particles (PMID 3453688)
- cumene hydroperoxide results in increased response to oxidative stress, in Testis (PMID 12423650)
